3Z-dodec-3-enoyl-ACPs (cpd36493) in ModelSEED biochemistry

formula C23H39N2O8PRS, charge -2; SMILES *[NH2+][C@@H](COP(=O)([O-])OCC(C)(C)[C@@H](O)C(=O)NCCC(=O)NCCSC(=O)C/C=C\CCCCCCCC)C(*)=O

Synonyms: a (3Z)-dodec-3-enoyl-[acp]; a cis dodec-3-enoyl-[acp]; a cis dodec-3-enoyl-[acyl-carrier protein]

MetaCyc 3Z-dodec-3-enoyl-ACPs

Formed in:
- (2E)-Dodecenoyl-[acp] <=> 2 H+ + 3Z-dodec-3-enoyl-ACPs (rxn43344)
Consumed in:
- 9 H+ + Malonyl-acyl-carrierprotein- + 3Z-dodec-3-enoyl-ACPs <=> CO2 + ACP + 5Z-3-oxo-tetradec-5-enoyl-ACPs (rxn44589)